ModelSEED biochemistry: EC 3.1.31

2 reactions.

H2O + Polynucleotide-Holder <=> 3-Prime-Ribonucleoside-Monophosphates + 3-phosphooligonucleotides
  spleen endonuclease, rxn17858; EC 3.1.31.1; MetaCyc 3.1.31.1-RXN; also called Staphylococcus aureus nuclease; Staphylococcus aureus nuclease B; micrococcal endonuclease; micrococcal nuclease; not balanced as written (CPDFORMERROR)
H2O + Polynucleotide-Holder <=> 3-phosphooligonucleotides + 3-Prime-Nucleoside-Monophosphates
  unnamed reaction, rxn40824; EC 3.1.31.1; MetaCyc 3.1.31.1-RXN; not balanced as written (CPDFORMERROR)